The classical l-arginine-NOS-NO signaling pathway
Nitrite Signaling in Pulmonary Hypertension: Mechanisms of Bioactivation, Signaling, and Therapeutics. Marta Bueno, et al. Antioxid Redox Signal. 2013 May 10;18(14):1797-1809. PMC3619206, F2

The classical l-arginine-NOS-NO signaling pathway. NO is produced in mammalian cells by an oxygen-dependent oxidation of a guanidine nitrogen of l-arginine (with citrulline as a side product). This multistep reaction is catalyzed by the heme-containing protein NOS, which also requires two flavin molecules and tetrahydrobiopterin as cofactors. In most endothelial cells, the type III isoform is expressed (or eNOS) as is regulated by calcium-dependent binding of calmodulin and by tyrosine phosphorylation. Target tissue effects of NO depend on its quantity. At higher concentrations, NO rapidly reacts with oxygen (and especially with superoxide), forming the highly reactive peroxynitrite. At lower concentrations, NO serves a regulatory role via the activation of soluble guanylate cyclase, resulting in increased cGMP levels in target cells. In vascular smooth muscle, cGMP causes relaxation by reducing the intracellular calcium concentration and by downregulating the contractile apparatus. These actions are mostly (although not exclusively) mediated by type I cGMP-dependent protein kinases. cGMP, cyclic guanosine monophosphate; eNOS, endothelial NOS; NO, nitric oxide; NOS, nitric oxide synthase. (To see this illustration in color, the reader is referred to the web version of this article at www.liebertpub.com/ars.)

Candidate Homo sapiens genes, from OCR of the figure and alias matching: NOS3, ENO4, MTG1, PRKG1, PDE5A, NT5C2
